MNXR136442: rbs_119

Reaction: acetyl-CoA (MNXM1104266) + (S)-2,3,4,5-tetrahydrodipicolinate (MNXM480) = N-acetyl-L-2-amino-6-oxopimelase (MNXM12355) + CoA (MNXM727276)
Not balanced or not checked.
Compounds:
- acetyl-CoA (MNXM1104266; chebi:57288), C23H34N7O17P3S, charge -4, SMILES CC(=O)SCCNC(=O)CCNC(=O)[C@H](O)C(C)(C)COP(=O)([O-])OP(=O)([O-])OC[C@H]1O[C@@H](N2C=NC3=C2N=CN=C3N)[C@H](O)[C@@H]1OP(=O)([O-])[O-]
- (S)-2,3,4,5-tetrahydrodipicolinate (MNXM480; chebi:16845), C7H7NO4, charge -2, SMILES O=C([O-])C1=N[C@H](C(=O)[O-])CCC1
- N-acetyl-L-2-amino-6-oxopimelase (MNXM12355; seedM:cpd16133)
- CoA (MNXM727276; chebi:57287), C21H32N7O16P3S, charge -4, SMILES CC(C)(COP(=O)([O-])OP(=O)([O-])OC[C@H]1O[C@@H](N2C=NC3=C2N=CN=C3N)[C@H](O)[C@@H]1OP(=O)([O-])[O-])[C@@H](O)C(=O)NCCC(=O)NCCS

The same reaction in each source database:
- ModelSEED rxn11047 (rbs_119): Acetyl-CoA + tetrahydrodipicolinate = CoA + N-acetyl-L-2-amino-6-oxopimelase
